Multifunctional cytochrome P450 orchestrates radical cleavage and non-radical cyclization in 5-oxaindolizidine biosynthesis†
Multifunctional cytochrome P450 orchestrates radical cleavage and non-radical cyclization in 5-oxaindolizidine biosynthesis†. Kaijin Zhang, et al. Chem Sci. 2025 May 10;16(23). PMC12076214, F5

(A) Proposed cyclization process from enamine which will be converted to iminium intermediate for generating 1 with no energy barrier (heme-free). (B) Biosynthetic strategy to produce N-acyl-d-prolinol and 5-oxaindolizidine core in the biosynthesis pathway of penicilactam A

Text mining of the figure suggests these Homo sapiens genes: BPIFA4P, DUOXA1, FGD1, NDUFAB1, CPAT1, APRT, MFAP1, ATP8A2, DECR1, CXCR1
